Pathway: sphingolipid biosynthesis
Organism: Saccharomyces cerevisiae (strain ATCC 204508 / S288c) (Baker's yeast)

Class: Membrane lipid metabolism

Member: Sphingolipid C4-hydroxylase SUR2, gene SUR2 (YDR297W), UniProt P38992, EC 1.-.-.-
  sphinganine + 2 Fe(II)-[cytochrome b5] + O2 + 2 H(+) => (4R)-hydroxysphinganine + 2 Fe(III)-[cytochrome b5] + H2O [RHEA:33519] PMID:9556590
  an N-acylsphinganine + 2 Fe(II)-[cytochrome b5] + O2 + 2 H(+) => an N-acyl-(4R)-4-hydroxysphinganine + 2 Fe(III)-[cytochrome b5] + H2O [RHEA:46364] PMID:9368039, PMID:9556590
  an N-acyleicosasphinganine + 2 Fe(II)-[cytochrome b5] + O2 + 2 H(+) => N-acyl-4-hydroxyeicosasphinganine + 2 Fe(III)-[cytochrome b5] + H2O [RHEA:55476] PMID:9556590
  Location: Endoplasmic reticulum membrane; Multi-pass membrane protein
